Amphibian Venoms
Rattus norvegicus, Comparative Toxicogenomics Database, MeSH D000664

Effects on cell and tissue processes:
- Amphibian Venoms results in increased negative regulation of P-type sodium:potassium-exchanging transporter activity, in Heart (PMID 29174112)
